Complex: CCT complex (chaperonin containing TCP1 complex)
Species: Mus musculus
Database: CORUM
Description: The chaperonins are a family of molecular chaperones involved in protein folding, assembly and transport. The chaperonin-containing TCP-1 (CCT) is abundant in eukaryotic cytosol. CCT micro-complexes have mol. wts ranging from 120 to 250 kDa and are present in cells at lower abundance (<5%) as compared with intact CCT. Sequence analysis of the TriC subunits was shown in PMID:2377466, PMID:7953530 and PMID:7890169.
Synonyms: CCT micro-complex
Functions: protein stabilization; protein folding; ATP binding; cytoplasm
Purification: cosedimentation through density gradients
Reference: PMID 9250675

Subunits (8):
- Cct4 (chaperonin containing TCP1 subunit 4): T-complex protein 1 subunit delta
- Cct8 (chaperonin containing TCP1 subunit 8): T-complex protein 1 subunit theta
- Tcp1 (t-complex protein 1): T-complex protein 1 subunit alpha
- Cct2 (chaperonin containing TCP1 subunit 2): T-complex protein 1 subunit beta
- Cct7 (chaperonin containing TCP1 subunit 7): T-complex protein 1 subunit eta
- Cct6a (chaperonin containing TCP1 subunit 6A): T-complex protein 1 subunit zeta
- Cct5 (chaperonin containing TCP1 subunit 5): T-complex protein 1 subunit epsilon
- Cct3 (chaperonin containing TCP1 subunit 3): T-complex protein 1 subunit gamma
